crb2a (ZFIN:ZDB-GENE-060612-1)
GO-CAM causal activity model. Organism: Danio rerio.

Annotated activities:
- crb2a acts causally upstream of or within establishment or maintenance of epithelial cell apical/basal polarity [mutant phenotype: PMID 16713951]
- crb2a acts causally upstream of or within embryonic retina morphogenesis in camera-type eye [mutant phenotype: PMID 20362667]
- crb2a acts causally upstream of or within homophilic cell-cell adhesion [physical interaction: PMID 22579223]
- crb2a acts causally upstream of or within cell-cell adhesion [direct assay: PMID 22579223]
- crb2a acts causally upstream of or within negative regulation of Notch signaling pathway [expression pattern: PMID 21262462]
- crb2a acts causally upstream of or within apical protein localization [genetic interaction: PMID 18628301]
- crb2a acts causally upstream of or within camera-type eye development [mutant phenotype: PMID 16713951]
- crb2a acts causally upstream of or within ventricular system development [mutant phenotype: PMID 9007238]
- crb2a acts causally upstream of or within brain development [mutant phenotype: PMID 19051268]
- crb2a acts causally upstream of or within heterophilic cell-cell adhesion [physical interaction: PMID 22579223]
Other statements:
- crb2a (located in plasma membrane) [direct assay: PMID 22579223]
- crb2a (part of protein-containing complex) [physical interaction: PMID 21262462]